Development of a spontaneous antitumor response and a T cell–inflamed tumor microenvironment
T cell–inflamed versus non-T cell–inflamed tumors: a conceptual framework for cancer immunotherapy drug development and combination therapy selection. Jonathan A. Trujillo, et al. Cancer Immunol Res. 2018 Sep;6(9):990-1000. PMC6145135, F1

Development of a spontaneous antitumor response and a T cell–inflamed tumor microenvironment. Antigen presenting cells take up tumor-derived DNA. Cytosolic DNA activates the STING pathway, resulting in the production of type I interferons and recruitment and activation of Batf3-lineage DCs that express CD8α or CD103. In turn, an innate immune cascade is initiated leading to antigen presentation, cross-priming in the tumor-draining lymph nodes, and eventually recruitment of CD8+ T cells to the tumor microenvironment. Tumor antigen-specific T cells are recruited by the chemokines CXCL9 and CXCL10. If the tumor is not eliminated, then T cells become dysfunctional and PD-L1 upregulation by tumor cells and immune-infiltrating cells is observed. The resulting adaptive immune response is damped by this counter-regulation, which is characteristic of a T cell–inflamed tumor microenvironment.

Possible Homo sapiens genes, matched automatically to the figure's text: CD274, IFNA1
